EC 2.7.11.26: tau-protein kinase (BRENDA) (part 5 of 9)
Function in Homo sapiens: malfunction (mutations of TTBK2 are associated with spinocerebellar ataxia type 11. Mutation of TTBK2 may potentially be more serious than mutations of other proteins involved in ciliopathies. Upregulated TTBK2 in kidney carcinoma and melanoma cell lines is correlated with resistance of the target therapeutic drug Sunitinib, while knockdown of TTBK2 in these cells increases Sunitinib sensitivity. Reduction of TTBK2 also increases Sunitinib inhibition of cancer cell migration. The enzyme phosphorylates transactive response (TAR) DNA-binding protein 43, or TDP-43, a DNA/RNA binding protein responsible for transcriptional repression, pre-mRNA splicing, and translational regulation. Hyperphosphorylation-associated aggregation of TDP-43 is a signature of two neurodegenerative diseases: amyotrophic sclerosis (ALS) and frontotemporal lobar degeneration (FTLD-TDP). Phosphorylation of TDP-43 by both TTBK1 and TTBK2 overexpression results in relocalization of TDP-43 from the nucleus to the cytosol. TTBK1/TTBK2 colocalize with phospho-TDP-43 in the frontal cortex of FTLD-TDP patients and in the spinal cord of ALS patients, suggesting that phosphorylation of TDP-43 by both TTBK1 and TTBK2 likely plays a role in progression of these diseases) [Liao 2015]; structure and sequence analysis of TTBK2, potential homologues of the TTBK2 noncatalytic region, detailed overview [Liao 2015]; physiological function (TTBK2 is a multifunctional kinase. TTBK2 is essential for regulating the growth of axonemal microtubules in ciliogenesis. It also plays roles in resistance of cancer target therapies and in regulating glucose and GABA transport. The enzyme binds to CEP164, a centriolar protein, and EB1, a microtubule plus-end tracking protein. The TTBK2 pathway may be independent of the biogenesis of the ciliary transition zone. TTBK2 can also bind to EB1 through its SxIP motifs, where EB1 is a microtubule plus-end tracking protein required for ciliogenesis) [Liao 2015]; physiological function role for TTBK1 in pre-tangle formation prior to the formation of fibrillar tau. Tau is phosphorylated at Ser422 at an early/intermediate stage in neurofibrillary tangle formation [Lund 2012]; malfunction (tau-tubulin kinase 1 enhances prefibrillar tau aggregation, forming small oligomers, and motor neuron degeneration in P301L FTDP-17 tau-mutant mice. TTBK1 up-regulation enhances tau phosphorylation and oligomerization, whose toxicity results in enhanced neurodegeneration and locomotor dysfunction in a tauopathy animal model, overview. The bigenic mice show enhanced tau phosphorylation at multiple sites, i.e. AT8, 12E8, PHF-1, and pS422, and they show significant locomotor dysfunction as determined by both rotorod and grip strength tests, as well as enhanced loss of motor neurons in the L4-L5 spinal cord. The neuronal dysfunction and degeneration is associated with increased levels of tau oligomers, cyclin-dependent protein kinase 5 activators p35 and p25, and pY216 phosphorylated glycogen synthase kinase 3-beta) [Xu 2010]
Function in Homo sapiens: malfunction (comparison of phosphorylation sites in human Alzheimer and control brain with recombinant tau phosphorylated by GSK-3 in vitro, several sites are not phosphrylated in Alzheimer's disease samples, overview. Inhibiting GSK-3 with SB-415286 also protects cultured neurons from cell death induced by reduced phosphatidylinositol 3-kinase activity, and this protection is paralleled by decreased tau phosphorylation) [Hanger 2011]; isozymes GSK-3alpha and GSK-3beta share many substrates and appear to be able to compensate partially for each other, although they also appear to have distinct functions [Hanger 2011]; physiological function (tau is primarily a neuronal microtubule-associated protein that has functions related to the stabilisation of microtubules. Phosphorylation of tau is usually a very rapid and reversible process, which is mediated by the opposing actions of several protein kinases and phosphatases. Tau phosphorylation is increased during embryonic development, and in neurodegenerative conditions. Phosphorylation of tau is an important dynamic and regulatory element involved in the binding of tau to tubulin, ole for GSK-3 activity on physiological tau function and on tau dysfunction in neurodegenerative disease, glycogen synthase kinase-3 activity and tau function in normal and diseased brain, detailed overview. In neurons, the primary location of tau is in axons, where it is presumed to act as a stabilising protein for the microtubule cytoskeleton. Tau has an important function in maintaining microtubule dynamic instability, through dual processes that result in the lengthening and shortening of microtubules in response to external signals. Increased tau phosphorylation leads to its detachment from tubulin, thereby, enhancing microtubule disassembly and reducing microtubule stability. Highly phosphorylated forms of tau bind less well to microtubules, resulting in a loss of the microtubule-stabilising properties of tau and ultimately the collapse of the neuronal cytoskeleton. Tau phosphorylation also influences the positioning of tau in dendrites, and the association of tau with plasma membranes and nuclei. Elevated phosphorylation results in the relocalisation of tau fromaxons into the somatodendritic region of neurons. Protein 14-3-3 recognises GSK-3 phosphorylated at Ser9, and the association of tau with this complex is believed to regulate its phosphorylation by GSK-3, since in human embryonic kidney cells, tau phosphorylation by GSK-3 is suppressed in the absence of 14-3-3, but GSK-3 is active and phosphorylates tau if 14-3-3 is present. The phosphorylation of tau by GSK-3 reduces the ability of tau to promote microtubule assembly in vitro and in cells. Priming of tau for GSK-3 phosphorylation is frequently provided by the activity of PKA, CK1, or CK2 on unphosphorylated substrates, although other kinases, such as members of the mitogen-activated protein kinase family, or cdk5, can also initiate priming on some GSK-3 substrates. GSK-3 remains a principal candidate kinase for both physiological and pathological tau phosphorylation, overview. GSK-3 in cells is important for the maintenance of healthy functional neurons, and changes in tau phosphorylation are likely be indicative of reduced neuronal viability) [Hanger 2011]
Function in Homo sapiens: evolution (sequence comparisons of diverse protein kinases, phylogenetic tree of tau protein kinases and analysis) [Kumar Dasappa 2013]; malfunction (the abnormal phosphorylation of tau leads to the formation of neurofibrillary tangles produced by the action of tau kinases, resulting in the loss of neurons and synapse, leading to dementia) [Kumar Dasappa 2013]; malfunction (deletion of the C-terminus alphaDELTACT-4 leads to loss of nearly all activity of the GSK-3 isoform and abolishes suppression of Wnt signaling, GSK-3 C-terminal deletions mutants fail to interact with axin GID) [Buescher 2010]; malfunction (deletion of the C-terminus betaDELTACT-4 leads to loss of nearly all activity of the GSK-3 isoform and abolishes suppression of Wnt signaling, GSK-3 C-terminal deletions mutants fail to interact with axin GID) [Buescher 2010]; amino acids 345367 of GSK-3beta are essential for enzyme activity with tau protein, structure-function analysis of GSK-3alpha and GSK-3beta in mammalian cells [Buescher 2010]; amino acids 417-430 of GSK-3alpha are essential for enzyme activity with tau protein, structure-function analysis of GSK-3alpha and GSK-3beta in mammalian cells [Buescher 2010]; physiological function (glycogen synthase kinase-3 (GSK-3) isoforms, GSK-3alpha and GSK-3beta, are serine/threonine kinases involved in numerous cellular processes and diverse diseases, including Alzheimer disease, cancer, and diabetes. GSK-3 isoforms function redundantly in some settings, while, in others, they exhibit distinct activities. In the canonical Wnt signaling pathway, GSK-3 phosphorylation of beta-catenin is regulated via interactions with the scaffold protein axin) [Buescher 2010]; physiological function (in the canonical Wnt signaling pathway, GSK-3 phosphorylation of beta-catenin is regulated via interactions with the scaffold protein axin. Glycogen synthase kinase-3 (GSK-3) isoforms, GSK-3alpha and GSK-3beta, are serine/threonine kinases involved in numerous cellular processes and diverse diseases, including Alzheimer disease, cancer, and diabetes. GSK-3 isoforms function redundantly in some settings, while, in others, they exhibit distinct activities. In the canonical Wnt signaling pathway, GSK-3 phosphorylation of beta-catenin is regulated via interactions with the scaffold protein axin) [Buescher 2010]; malfunction (phosphorylation of CRMP2, CRMP4, beta-catenin, c-Myc, c-Jun and some residues on tau associated with Alzheimer's disease, is altered in cortical tissue lacking both isoforms of GSK3) [Soutar 2010]
Function in Homo sapiens: compared to GSK3beta1, the GSK3b2 isoform contains a 13 amino acid insert, which lies within the catalytic domain (between residues 303 and 304 of GSK3beta1), in a linker region flanked by a-helices (between domain X and XI) [Soutar 2010]; physiological function (the enzyme phosphhorylates some residues on tau associated with Alzheimer's disease) [Soutar 2010]; physiological function (the enzyme phosphhorylates some residues on tau associated with Alzheimer's disease, phosphorylation of the microtubule associated protein tau. Inhibitor-2 phosphorylation is differentially regulated by GSK3beta1 and GSK3beta2, overview) [Soutar 2010]; homology modeling, simulation and docking studies with L-glutamic acid, memantine, tacrine, and ropinirol ligands, of Tau-protein kinase, overview [Ranganadha Reddy 2014]; physiological function (the pathogenesis of Alzheimer's disease includes hyperphosphorylation of tau protein which results in the self-assembly of tangles of paired helical fragments and straight filaments. Defective tau protein causes the dementia leading to Alzheimer's disease) [Ranganadha Reddy 2014]; malfunction (Stimulation of EphB2 attenuates tau phosphorylation through PI3K/Akt-mediated inactivation of glycogen synthase kinase-3beta) [Jiang 2015]; physiological function (stimulation of GSK-3beta both in vitro and in vivo induces tau hyperphosphorylation with impairments of the cognitive functions, whereas inhibition of GSK-3beta improves tau pathologies and memory deficits. Activation of EphB2 receptor kinase arrests tau hyperphosphorylation through PI3K-/Akt-mediated GSK-3beta inhibition. Activation of GSK-3beta inhibits long-term potentiation and impairs synaptic function) [Jiang 2015]; malfunction (inhibition of tau tubulin kinase 2 may lead to the movement disorder spinocerebellar ataxia type 11) [Marcotte 2020]; physiological function (tau-tubulin kinase 1 reduces the neurite length of primary cultured neurons in Rho kinase-dependent manner in vitro) [Ikezu 2020]; metabolism (isoform TTBK2 influences the function of the glutamate receptor GluK2. The enzyme down-regulates GluK2 activity by decreasing the receptor protein abundance in the cell membrane via RAB5-dependent endocytosis) [Nieding 2016]; physiological function (phosphorylation of isoform TTBK1 is linked to neurodegenerative diseases like Alzheimer's disease, amyotrophic lateral sclerosis, and spinocerebellar ataxia type 11) [Jana 2020]; physiological function (over-expression the enzyme and tau-protein provokes an imbalance in cholinergic activity with a decrease in the neurotransmitter acetylcholine in the cell. An increased phosphorylation of tau by the kinase GSK3beta can modulate the levels of the cholinergic acetylcholinesterase. These changes may consequently compromise cholinergic neurotransmission) [Cortes-Gomez 2020]
Function in Homo sapiens: physiological function (tau tubulin kinase 2 is a key player in the cilium assembly pathway, controlling the final step of cilia initiation) [Bernatik 2020]
Expression in Homo sapiens: down-regulated (the reduction of tau phosphorylation by treatment with 100 nM leptin is mimicked by the downregulation of GSK-3beta) [Greco 2009]; up-regulated (isoform TTBK1 is upregulated in the frontal cortex of patients with Alzheimer's disease) [Nozal 2019]
Localisation in Homo sapiens: microtubule [Cho 2003, Hamdane 2003, Hernandez 2004, Cho 2004, Zhang 2006, Lambourne 2005, Saeki 2011]; cytosol [Hamdane 2003]; nucleus (GSK-3 after cell treatment with lithium) [Hernandez 2004]; cytosol (low activity) [Lambourne 2005]; membrane (mainly) [Lambourne 2005]; cytoplasm (inactive GSK-3beta) [Takahashi-Yanaga 2009]; nucleus (activated GSK-3beta) [Takahashi-Yanaga 2009]; cytoplasm [Liao 2015]; TTBK2 localization sites include the centriole/basal body, the midbody, and possibly the mitotic spindles. Localization at the base of primary cilia [Liao 2015]
Source tissue in Homo sapiens: cell culture (HeLa cells) [Stambolic 1994]; brain [Song 1995, Hoshi 1996, Imahori 1997, Evans 2000, Mukai 2002, Rank 2002, Aoki 2004, Cho 2003, Hernandez 2004, Cho 2004, Stoothoff 2005, Zhang 2006, van Eersel 2009, Nehme 2015, Saeki 2011, Xu 2010, Ranganadha Reddy 2014, Ikezu 2020, Bao 2021, Nozal 2019, Llorach-Pares 2018]; fetus [Hoshi 1996, Imahori 1997]; neuron [Imahori 1997, Aoki 2000, Evans 2000, Lund 2001, Hamdane 2003, Hernandez 2004, Stoothoff 2005, Sato 2006, Gimenez-Cassina 2009, Saeki 2011, Hanger 2011, Soutar 2010, Jiang 2015, Ikezu 2020, Nozal 2019, Jana 2020]; neuroblastoma cell [Hamdane 2003, Ye 2013, Cortes-Gomez 2020]; brain cortex [Hernandez 2004]; commercial preparation (purified recombinant GSK-3beta) [Hernandez 2004]; SH-SY5Y cell (neuroblastoma cell line) [Ma 2006]; brain (distribution in brain regions, overview) [Lambourne 2005]; brain (from Alzheimer patients, isozyme CKIdelta) [Hanger 2007]; brain (adult brain cortex and fetal brain tissue) [Sato 2006]; cerebellum [Sato 2006]; spinal cord (weak expression) [Sato 2006]; testis (weak expression) [Sato 2006]; glioma cell line U251, T98, U87, U373, U118, A172 [Kotliarova 2008]; hair follicle [Yamauchi 2010]; hair follicle bulge stem cell [Yamauchi 2010]; 1C9 cell [Boom 2009]; SH-SY5Y cell [Ye 2009, Gimenez-Cassina 2009, Castano 2010, Jahnke 2009, Greco 2009, Thompson 2009, Ye 2013, Cortes-Gomez 2020]; colonic cancer cell [Song 2009]; LiM-6 cell [Song 2009]; brain stem [Gimenez-Cassina 2009]; HEK-293T cell [Wu 2009, Bernatik 2020]; VERO C1008 cell [Wu 2009]; K-562 cell [Dobocan 2009]; TF-1 cell [Dobocan 2009, Manceur 2009]; monocyte [Chan 2009]; cerebral cortical neuron [Castano 2010]; MiaPaCa-2 cell [Deming 2009]; PANC-1 cell [Deming 2009]; pancreatic adenocarcinoma cell [Deming 2009]; neuronal cell [Greco 2009]; MM1-S cell [Santo 2010]; multiple myeloma cell [Santo 2010]; central nervous system (splicing variant GSK-3beta2) [Saeki 2011]; GSK-3beta consists of two splice variants, the major short form GSK-3beta1 that is distributed in many organs, and the minor long form GSK-3beta2, which is present in central nervous system [Saeki 2011]; kidney adenocarcinoma cell [Liao 2015]; lung adenocarcinoma cell [Liao 2015]; melanoma cell [Liao 2015]; upregulated TTBK2 in kidney carcinoma and melanoma cell lines [Liao 2015]; neuron (high expression level) [Liao 2015]; brain comparison of TTBK1 mRNA and protein expression in brain from Alzheimer disease (AD) samples and non-demented controls: in situ hybridization and immunohistochemistry reveal abundant expression of TTBK1 in the somatodendritic compartment of cortical and hippocampal neurons of both AD cases and controls. TTBK1 immunoreactivity appears to vary with the level of phospho-tau staining, and is strong in the somatodendritic compartment of apparently healthy hippocampal neurons as well as in pre-tangle neurons where it co-localized with diffuse phospho-Ser422 tau staining. In neurofibrillary tangles (NFTs), neuritic plaques and neuropil threads, and a small neuron population,overview [Lund 2012]
Source tissue in Homo sapiens: hippocampus [Lund 2012, Jiang 2015, Ikezu 2020]; neurofibrillary tangle [Lund 2012]; neuron TTBK1 expression is abundant in pre-tangle neurons that are pSer422-immunoreactive [Lund 2012]; brain (in brain, tau exists in a complex with GSK-3 and the scaffolding protein 14-3-3) [Hanger 2011]; central nervous system [Hanger 2011]; isozyme GSK-3beta slicing variant GSK-3beta2 is enriched in neurons, where it is present in cell bodies, neuritis, and growth cones [Hanger 2011]; brain (mammalian glycogen synthase kinase-3 (GSK3) is generated from two genes, GSK3alpha and GSK3beta, while a splice variant of GSK3beta (GSK3beta2), containing a 13 amino acid insert, is enriched in neurons) [Soutar 2010]; brain (the active form of GSK-3beta is co-localized with the neurofibrillary tangles in the Alzheimer disease brains) [Jiang 2015]; SK-N-SH cell [Jiang 2015]
Post-translational modification in Homo sapiens: phosphoprotein (phosphorylated in vitro at Ser9 by p70 S6 kinase and p90rsk-1, resulting in its inhibition) [Stambolic 1994]; phosphoprotein (phosphorylation of GSK3beta at S9 inhibits the enzyme) [Cho 2003, Cho 2004, Stoothoff 2005]; phosphoprotein [Kotliarova 2008, Song 2009, Koh 2009, Miura 2009b]; phosphoprotein (0.001 mg/ml chaperonin 10 stimulates the phosphorylation of GSK-3beta) [Dobocan 2009]; phosphoprotein (the activity of GSK-3beta is decreased by the phosphorylation of Ser9 by Akt) [Takahashi-Yanaga 2009]; phosphoprotein (GSK-3beta is activated via phosphorylation at Ser9) [Santo 2010]; phosphoprotein (14-3-3 recognises GSK-3 phosphorylated at Ser9, and indeed GSK-3 in this complex is phosphorylated at Ser9 in brain) [Hanger 2011]; phosphoprotein (AMP binding induces a conformational change in the ? -subunit activation loop of the kinase that allows phosphorylation of the activating residue Thr172 by AMPK upstream kinases) [Kumar Dasappa 2013]
Variants in Homo sapiens: S9A (site-directed mutagenesis, mutant cannot be inhibited by phosphorylation at position 9 and is thus constitutively active) [Cho 2003, Cho 2004, Stoothoff 2005]; R96A (site-directed mutagenesis of GSK3beta, the mutant shows reduced phosphorylation activity at primed epitopes and increased activity at unprimed epitopes of tau protein substrate compared to the wild-type GSK3beta) [Cho 2004]; naturally occurring V717I mutation of the amyloid precursor protein APP in a CT100 fragment of organisms with Alzheimer's disease leads to augmented age-dependent tau phosphorylation, followed by increased activation status of mitogen-activated protein kinase family members, e.g. ERK1/2, p38, and c-Jun NH2-terminal kinase, compared to the wild-type organism, naturally occurring V337M mutation of tau protein of patients suffering from Alzheimer's disease leads to age-dependent memory deficits [Lambourne 2005]; down-regulation of GSK3 activity results in alteration of intracellular glucose metabolism resulting in dissociation of hexokinase II from the outer mitochondrial membrane with subsequent mitochondrial destabilization [Kotliarova 2008]; K85R (dead-kinase mutant of GSK-3beta) [Gimenez-Cassina 2009]; generation of bigenic mice co-overexpressing full-length TTBK1 and the P301L tau mutant [Xu 2010]; K148R (site-directed mutagenesis, the mutant shows reduced activity compared to the wild-type) [Buescher 2010]; K85R (site-directed mutagenesis, the mutant shows reduced activity compared to the wild-type) [Buescher 2010]; deletion of the C-terminus to result in mutants alphaDELTACT1-4, with remaining 448, 441, 430, and 416 residues of 483, respectively, leads to loss of nearly all activity of the GSK-3 isoform and abolishes suppression of Wnt signaling [Buescher 2010]; deletion of the C-terminus to result in mutants betaDELTACT1-4, with remaining 385, 378, 367, and 344 residues of 420, respectively, leads to loss of nearly all activity of the GSK-3 isoform and abolishes suppression of Wnt signaling [Buescher 2010]; P379A/P380A (site-directed mutagenesis, the mutant shows rediuced activity compared to the wild-type) [Buescher 2010]; P442A/P443A (site-directed mutagenesis, the mutant shows reduced activity compared to the wild-type) [Buescher 2010]; R159A (site-directed mutagenesis, the mutant shows reduced activity compared to the wild-type) [Buescher 2010]; R96A (site-directed mutagenesis, the mutant activity is similar to the wild-type) [Buescher 2010]
Variants in Homo sapiens: S9A (site-directed mutagenesis, the mutant shows reduced activity compared to the wild-type) [Buescher 2010]; T390A (site-directed mutagenesis, the mutant activity is similar to the wild-type) [Buescher 2010]; Y216F (site-directed mutagenesis, the mutant activity is similar to the wild-type) [Buescher 2010]; Y279F (site-directed mutagenesis, the mutant activity is similar to the wild-type) [Buescher 2010]; overexpression of either GSK3beta isoform does not induce the phosphorylation of residues Ser199 and Ser404 [Soutar 2010]; K50A kinase-dead mutant [Bao 2021]; K63A kinase-dead mutant [Bao 2021]; D163A (kinase-dead mutant) [Nieding 2016]; K85A (kinase-dead mutant) [Cortes-Gomez 2020]; D163A (mutant with disabled kinase domain activity) [Bernatik 2020]
Subunits in Homo sapiens: heterodimer (1 * 30000 + 1 * 23000, catalytic and regulatory subunit, SDS-PAGE) [Imahori 1997]; monomer (1 * 39000, SDS-PAGE) [Kitano-Takahashi 2007]; TTBK2 possesses a casein kinase 1 (CK1) kinase domain followed by a about 900 amino acid segment, potentially responsible for its localization and substrate recruitment [Liao 2015]; dimer (GSK3beta enzyme is composed of three domains: an N-terminal domain consisting of a closed beta-barrel structure, a C-terminal domain containing a kinase fold structure, and a small extradomain subsequent to the C-terminal domain. The catalytic site is between the two major domains and has an ATP analogue molecule in its ATP binding site) [Kumar Dasappa 2013]; monomer (x-ray crystallography) [Marcotte 2020]; x * 230000, SDS-PAGE [Nozal 2019]; x * 142700, calculated from amino acid sequence [Nozal 2019]

References:
[Stambolic 1994] Stambolic, V.; Woodgett, J.R. Mitogen inactivation of glycogen synthase kinase-3 beta in intact cells via serine 9 phosphorylation (1994), Biochem. J., 303, 701-704.
[Song 1995] Song, J.S.; Yang, S.D. tau Protein kinase I/GSK-3b/kinase FA in heparin phosphorylates Tau on Ser199, Thr231, Ser235, Ser262, Ser369, and Ser400 sites phosphorylated in Alzheimer disease brain (1995), J. Protein Chem., 14, 95-105.
[Hoshi 1996] Hoshi, M.; Takashima, A.; Noguchi, K.; Murayama, M.; Sato, M.; Kondo, S.; Saitoh, Y.; Ishiguro, K.; Hoshino, T.; Imahori, K. Regulation of mitochondrial pyruvate dehydrogenase activity by tau protein kinase I/glycogen synthase kinase 3beta in brain (1996), Proc. Natl. Acad. Sci. USA, 93, 2719-2723.
[Imahori 1997] Imahori, K.; Uchida, T. Physiology and pathology of tau protein kinases in relation to Alzheimer's disease (1997), J. Biochem., 121, 179-188.
[Aoki 2000] Aoki, M.; Iwamoto-Sugai, M.; Sugiura, I.; Sasaki, C.; Hasegawa, T.; Okumura, C.; Sugio, S.; Kohno, T.; Matsuzaki, T. Expression, purification and crystallization of human tau-protein kinase I/glycogen synthase kinase-3beta (2000), Acta Crystallogr. Sect. D, 56, 1464-1465.
[Evans 2000] Evans, D.B.; Rank, K.B.; Bhattacharya, K.; Thomsen, D.R.; Gurney, M.E.; Sharma, S.K. tau Phosphorylation at serine 396 and serine 404 by human recombinant tau protein kinase II inhibits tau's ability to promote microtubule assembly (2000), J. Biol. Chem., 275, 24977-24983.
[Lund 2001] Lund, E.T.; McKenna, R.; Evans, D.B.; Sharma, S.K.; Mathews, W.R. Characterization of the in vitro phosphorylation of human tau by tau protein kinase II (cdk5/p20) using mass spectrometry (2001), J. Neurochem., 76, 1221-1232.
[Mukai 2002] Mukai, F.; Ishiguro, K.; Sano, Y.; Fujita, S.C. Alternative splicing isoform of tau protein kinase I/glycogen synthase kinase 3beta (2002), J. Neurochem., 81, 1073-1083.
[Rank 2002] Rank, K.B.; Pauley, A.M.; Bhattacharya, K.; Wang, Z.; Evans, D.B.; Fleck, T.J.; Johnston, J.A.; Sharma, S.K. Direct interaction of soluble human recombinant tau protein with Abeta 1-42 results in tau aggregation and hyperphosphorylation by tau protein kinase II (2002), FEBS Lett., 514, 263-268.
[Aoki 2004] Aoki, M.; Yokota, T.; Sugiura, I.; Sasaki, C.; Hasegawa, T.; Okumura, C.; Ishiguro, K.; Kohno, T.; Sugio, S.; Matsuzaki, T. Structural insight into nucleotide recognition in tau-protein kinase I/glycogen synthase kinase 3 beta (2004), Acta Crystallogr. Sect. D, 60, 439-446.
[Cho 2003] Cho, J.H.; Johnson, G.V. Glycogen synthase kinase 3beta phosphorylates tau at both primed and unprimed sites. Differential impact on microtubule binding (2003), J. Biol. Chem., 278, 187-193.
[Hamdane 2003] Hamdane, M.; Sambo, A.V.; Delobel, P.; Begard, S.; Violleau, A.; Delacourte, A.; Bertrand, P.; Benavides, J.; Buee, L. Mitotic-like tau phosphorylation by p25-Cdk5 kinase complex (2003), J. Biol. Chem., 278, 34026-34034.
[Hernandez 2004] Hernandez, F.; Perez, M.; Lucas, J.J.; Mata, A.M.; Bhat, R.; Avila, J. Glycogen synthase kinase-3 plays a crucial role in tau exon 10 splicing and intranuclear distribution of SC35. Implications for Alzheimer's disease (2004), J. Biol. Chem., 279, 3801-3806.
[Cho 2004] Cho, J.H.; Johnson, G.V. Glycogen synthase kinase 3 beta induces caspase-cleaved tau aggregation in situ (2004), J. Biol. Chem., 279, 54716-54723.
[Stoothoff 2005] Stoothoff, W.H.; Cho, J.H.; McDonald, R.P.; Johnson, G.V. FRAT-2 preferentially increases glycogen synthase kinase 3 beta-mediated phosphorylation of primed sites, which results in enhanced tau phosphorylation (2005), J. Biol. Chem., 280, 270-276.
[Zhang 2006] Zhang, Y.; Li, H.L.; Wang, D.L.; Liu, S.J.; Wang, J.Z. A transitory activation of protein kinase-A induces a sustained tau hyperphosphorylation at multiple sites in N2a cells-imply a new mechanism in Alzheimer pathology (2006), J. Neural Transm., 2, 1-11.
[Ma 2006] Ma, Q.L.; Lim, G.P.; Harris-White, M.E.; Yang, F.; Ambegaokar, S.S.; Ubeda, O.J.; Glabe, C.G.; Teter, B.; Frautschy, S.A.; Cole, G.M. Antibodies against beta-amyloid reduce abeta oligomers, glycogen synthase kinase-3beta activation and tau phosphorylation in vivo and in vitro (2006), J. Neurosci. Res., 83, 374-384.
[Lambourne 2005] Lambourne, S.L.; Sellers, L.A.; Bush, T.G.; Choudhury, S.K.; Emson, P.C.; Suh, Y.H.; Wilkinson, L.S. Increased tau phosphorylation on mitogen-activated protein kinase consensus sites and cognitive decline in transgenic models for Alzheimer's disease and FTDP-17: evidence for distinct molecular processes underlying tau abnormalities (2005), Mol. Cell. Biol., 25, 278-293.
[Hanger 2007] Hanger, D.P.; Byers, H.L.; Wray, S.; Leung, K.Y.; Saxton, M.J.; Seereeram, A.; Reynolds, C.H.; Ward, M.A.; Anderton, B.H. Novel phosphorylation sites in tau from Alzheimer brain support a role for casein kinase 1 in disease pathogenesis (2007), J. Biol. Chem., 282, 23645-23654.
[Kitano-Takahashi 2007] Kitano-Takahashi, M.; Morita, H.; Kondo, S.; Tomizawa, K.; Kato, R.; Tanio, M.; Shirota, Y.; Takahashi, H.; Sugio, S.; Kohno, T. Expression, purification and crystallization of a human tau-tubulin kinase 2 that phosphorylates tau protein (2007), Acta Crystallogr. Sect. F, 63, 602-604.
[Sato 2006] Sato, S.; Cerny, R.L.; Buescher, J.L.; Ikezu, T. Tau-tubulin kinase 1 (TTBK1), a neuron-specific tau kinase candidate, is involved in tau phosphorylation and aggregation (2006), J. Neurochem., 98, 1573-1584.
[Kotliarova 2008] Kotliarova, S.; Pastorino, S.; Kovell, L.C.; Kotliarov, Y.; Song, H.; Zhang, W.; Bailey, R.; Maric, D.; Zenklusen, J.C.; Lee, J.; Fine, H.A. Glycogen synthase kinase-3 inhibition induces glioma cell death through c-MYC, nuclear factor-kappaB, and glucose regulation (2008), Cancer Res., 68, 6643-6651.
[Yamauchi 2010] Yamauchi, K.; Kurosaka, A. Expression and function of glycogen synthase kinase-3 in human hair follicles (2010), Arch. Dermatol. Res., 302, 263-270.
[Boom 2009] Boom, A.; Authelet, M.; Dedecker, R.; Frederick, C.; Van Heurck, R.; Daubie, V.; Leroy, K.; Pochet, R.; Brion, J.P. Bimodal modulation of tau protein phosphorylation and conformation by extracellular Zn2+ in human-tau transfected cells (2009), Biochim. Biophys. Acta, 1793, 1058-1067.
[Ye 2009] Ye, Q.; Xu, G.; Lv, D.; Cheng, Z.; Li, J.; Hu, Y. Synthesis and biological evaluation of novel 4-azaindolyl-indolyl-maleimides as glycogen synthase kinase-3beta (GSK-3beta) inhibitors (2009), Bioorg. Med. Chem., 17, 4302-4312.
[Song 2009] Song, S.; Mazurek, N.; Liu, C.; Sun, Y.; Ding, Q.Q.; Liu, K.; Hung, M.C.; Bresalier, R.S. Galectin-3 mediates nuclear beta-catenin accumulation and Wnt signaling in human colon cancer cells by regulation of glycogen synthase kinase-3beta activity (2009), Cancer Res., 69, 1343-1349.
[Koh 2009] Koh, S.H.; Kim, S.H.; Kim, H.T. Role of glycogen synthase kinase-3 in L-DOPA-induced neurotoxicity (2009), Expert. Opin. Drug Metab. Toxicol., 5, 1359-1368.
[Gimenez-Cassina 2009] Gimenez-Cassina, A.; Lim, F.; Cerrato, T.; Palomo, G.M.; Diaz-Nido, J. Mitochondrial hexokinase II promotes neuronal survival and acts downstream of glycogen synthase kinase-3 (2009), J. Biol. Chem., 284, 3001-3011.
[Wu 2009] Wu, C.H.; Yeh, S.H.; Tsay, Y.G.; Shieh, Y.H.; Kao, C.L.; Chen, Y.S.; Wang, S.H.; Kuo, T.J.; Chen, D.S.; Chen, P.J. Glycogen synthase kinase-3 regulates the phosphorylation of severe acute respiratory syndrome coronavirus nucleocapsid protein and viral replication (2009), J. Biol. Chem., 284, 5229-5239.
[Dobocan 2009] Dobocan, M.C.; Sadvakassova, G.; Congote, L.F. Chaperonin 10 as an endothelial-derived differentiation factor: role of glycogen synthase kinase-3 (2009), J. Cell. Physiol., 219, 470-476.
[Chan 2009] Chan, M.M.; Cheung, B.K.; Li, J.C.; Chan, L.L.; Lau, A.S. A role for glycogen synthase kinase-3 in antagonizing mycobacterial immune evasion by negatively regulating IL-10 induction (2009), J. Leukoc. Biol., 86, 283-291.
[van Eersel 2009] van Eersel, J.; Bi, M.; Ke, Y.D.; Hodges, J.R.; Xuereb, J.H.; Gregory, G.C.; Halliday, G.M.; Goetz, J.; Kril, J.J.; Ittner, L.M. Phosphorylation of soluble tau differs in Picks disease and Alzheimers disease brains (2009), J. Neural Transm., 116, 1243-1251.
[Castano 2010] Castano, Z.; Gordon-Weeks, P.R.; Kypta, R.M. The neuron-specific isoform of GSK-3beta is required for axon growth (2010), J. Neurochem., 113, 117-130.
[Miura 2009b] Miura, T.; Nishihara, M.; Miki, T. Drug development targeting the glycogen synthase kinase-3beta (GSK-3beta)-mediated signal transduction pathway: role of GSK-3beta in myocardial protection against ischemia/reperfusion injury (2009), J. Pharmacol. Sci., 109, 162-167.
[Takahashi-Yanaga 2009] Takahashi-Yanaga, F.; Sasaguri, T. Drug development targeting the glycogen synthase kinase-3beta (GSK-3beta)-mediated signal transduction pathway: Inhibitors of the Wnt/beta-catenin signaling pathway as novel anticancer drugs (2009), J. Pharmacol. Sci., 109, 179-183.
[Deming 2009] Deming, D.; Geiger, P.; Chen, H.; Kunnimalaiyaan, M.; Holen, K. ZM336372 induces apoptosis associated with phosphorylation of GSK-3beta in pancreatic adenocarcinoma cell lines (2009), J. Surg. Res., 161, 28-32.
[Jahnke 2009] Jahnke, H.G.; Rothermel, A.; Sternberger, I.; Mack, T.G.; Kurz, R.G.; Paenke, O.; Striggow, F.; Robitzki, A.A. An impedimetric microelectrode-based array sensor for label-free detection of tau hyperphosphorylation in human cells (2009), Lab Chip, 9, 1422-1428.
[Manceur 2009] Manceur, A.P.; Driscoll, B.D.; Sun, W.; Audet, J. Selective enhancement of the uptake and bioactivity of a TAT-conjugated peptide inhibitor of glycogen synthase kinase-3 (2009), Mol. Ther., 17, 500-507.
[Greco 2009] Greco, S.J.; Sarkar, S.; Casadesus, G.; Zhu, X.; Smith, M.A.; Ashford, J.W.; Johnston, J.M.; Tezapsidis, N. Leptin inhibits glycogen synthase kinase-3beta to prevent tau phosphorylation in neuronal cells (2009), Neurosci. Lett., 455, 191-194.
[Santo 2010] Santo, L.; Vallet, S.; Hideshima, T.; Cirstea, D.; Ikeda, H.; Pozzi, S.; Patel, K.; Okawa, Y.; Gorgun, G.; Perrone, G.; Calabrese, E.; Yule, M.; Squires, M.; Ladetto, M.; Boccadoro, M.; Richardson, P.G.; Munshi, N.C.; Anderson, K.C.; Raje, N. AT7519, a novel small molecule multi-cyclin-dependent kinase inhibitor, induces apoptosis in multiple myeloma via GSK-3beta activation and RNA polymerase II inhibition (2010), Oncogene, 29, 2325-2336.
[Thompson 2009] Thompson, A.J.; Williamson, R.; Schofield, E.; Stephenson, J.; Hanger, D.; Anderton, B. Quantitation of glycogen synthase kinase-3 sensitive proteins in neuronal membrane rafts (2009), Proteomics, 9, 3022-3035.
[Nehme 2015] Nehme, H.; Chantepie, S.; Defert, J.; Morin, P.; Papy-Garcia, D.; Nehme, R. New methods based on capillary electrophoresis for in vitro evaluation of protein tau phosphorylation by glycogen synthase kinase 3-beta (2015), Anal. Bioanal. Chem., 407, 2821-2828.
[Ye 2013] Ye, Q.; Li, M.; Zhou, Y.B.; Cao, J.Y.; Xu, L.; Li, Y.J.; Han, L.; Gao, J.R.; Hu, Y.Z.; Li, J. Design, synthesis, and evaluation of 3-aryl-4-pyrrolyl-maleimides as glycogen synthase kinase-3beta inhibitors (2013), Arch. Pharm., 346, 349-358.
[Saeki 2011] Saeki, K.; Machida, M.; Kinoshita, Y.; Takasawa, R.; Tanuma, S. Glycogen synthase kinase-3beta2 has lower phosphorylation activity to tau than glycogen synthase kinase-3beta1 (2011), Biol. Pharm. Bull., 34, 146-149.
[Liao 2015] Liao, J.C.; Yang, T.T.; Weng, R.R.; Kuo, C.T.; Chang, C.W. TTBK2: a tau protein kinase beyond tau phosphorylation (2015), BioMed Res. Int., 2015, 575170.
[Lund 2012] Lund, H.; Cowburn, R.F.; Gustafsson, E.; Stroemberg, K.; Svensson, A.; Dahllund, L.; Malinowsky, D.; Sunnemark, D. Tau-tubulin kinase 1 expression, phosphorylation and co-localization with phospho-Ser422 tau in the Alzheimers disease brain (2012), Brain Pathol., 23, 378-389.
[Xu 2010] Xu, J.; Sato, S.; Okuyama, S.; Swan, R.J.; Jacobsen, M.T.; Strunk, E.; Ikezu, T. Tau-tubulin kinase 1 enhances prefibrillar tau aggregation and motor neuron degeneration in P301L FTDP-17 tau-mutant mice (2010), FASEB J., 24, 2904-2915.
[Hanger 2011] Hanger, D.P.; Noble, W. Functional implications of glycogen synthase kinase-3-mediated tau phosphorylation (2011), Int. J. Alzheimers Dis., 2011, 352805.
[Kumar Dasappa 2013] Kumar Dasappa, J.; Nagendra, H.G. Preferential selectivity of inhibitors with human tau protein kinase gsk3beta elucidates their potential roles for off-target Alzheimers therapy (2013), Int. J. Alzheimers Dis., 2013, 809386.
[Buescher 2010] Buescher, J.L.; Phiel, C.J. A noncatalytic domain of glycogen synthase kinase-3 (GSK-3) is essential for activity (2010), J. Biol. Chem., 285, 7957-7963.
[Soutar 2010] Soutar, M.P.; Kim, W.Y.; Williamson, R.; Peggie, M.; Hastie, C.J.; McLauchlan, H.; Snider, W.D.; Gordon-Weeks, P.R.; Sutherland, C. Evidence that glycogen synthase kinase-3 isoforms have distinct substrate preference in the brain (2010), J. Neurochem., 115, 974-983.
[Ranganadha Reddy 2014] Ranganadha Reddy, A.; Venkateswarulu, T.; John Babu, D.; Shyamala Devi, N. Homology modeling, simulation and docking studies of Tau-protein kinase (2014), Res. J. Pharm. Technol., 7, 376-388.
[Jiang 2015] Jiang, J.; Wang, Z.H.; Qu, M.; Gao, D.; Liu, X.P.; Zhu, L.Q.; Wang, J.Z. Stimulation of EphB2 attenuates tau phosphorylation through PI3K/Akt-mediated inactivation of glycogen synthase kinase-3beta (2015), Sci. Rep., 5, 11765.
[Marcotte 2020] Marcotte, D.J.; Spilker, K.A.; Wen, D.; Hesson, T.; Patterson, T.A.; Kumar, P.R.; Chodaparambil, J.V. The crystal structure of the catalytic domain of tau tubulin kinase 2 in complex with a small-molecule inhibitor (2020), Acta Crystallogr. Sect. F, 76, 103-108 .
[Ikezu 2020] Ikezu, S.; Ingraham Dixie, K.L.; Koro, L.; Watanabe, T.; Kaibuchi, K.; Ikezu, T. Tau-tubulin kinase 1 and amyloid-beta peptide induce phosphorylation of collapsin response mediator protein-2 and enhance neurite degeneration in Alzheimer disease mouse models (2020), Acta Neuropathol. Commun., 8, 12 .
[Bao 2021] Bao, C.; Bajrami, B.; Marcotte, D.J.; Chodaparambil, J.V.; Kerns, H.M.; Henderson, J.; Wei, R.; Gao, B.; Dillon, G.M. Mechanisms of regulation and diverse activities of tau-tubulin kinase (TTBK) isoforms (2021), Cell. Mol. Neurobiol., 41, 669-685 .
[Nieding 2016] Nieding, K.; Matschke, V.; Meuth, S.G.; Lang, F.; Seebohm, G.; Strutz-Seebohm, N. Tau tubulin kinase TTBK2 sensitivity of glutamate receptor GluK2 (2016), Cell. Physiol. Biochem., 39, 1444-1452 .
[Nozal 2019] Nozal, V.; Martinez, A. Tau tubulin kinase 1 (TTBK1), a new player in the fight against neurodegenerative diseases (2019), Eur. J. Med. Chem., 161, 39-47 .
[Jana 2020] Jana, S.; Singh, S.K. Identification of human tau-tubulin kinase 1 inhibitors an integrated e-pharmacophore-based virtual screening and molecular dynamics simulation (2020), J. Biomol. Struct. Dyn., 38, 886-900 .
[Cortes-Gomez 2020] Cortes-Gomez, M.; Llorens-Alvarez, E.; Alom, J.; del Ser, T.; Avila, J.; Saez-Valero, J.; Garcia-Ayllon, M. Tau phosphorylation by glycogen synthase kinase 3beta modulates enzyme acetylcholinesterase expression (2020), J. Neurochem., 157, 2091-2105 .
[Llorach-Pares 2018] Llorach-Pares, L.; Nonell-Canals, A.; Avila, C.; Sanchez-Martinez, M. Kororamides, convolutamines, and indole derivatives as possible tau and dual-specificity kinase inhibitors for Alzheimer's disease A computational study (2018), Mar. Drugs, 16, 386 .
[Bernatik 2020] Bernatik, O.; Pejskova, P.; Vyslouzil, D.; Hanakova, K.; Zdrahal, Z.; Cajanek, L. Phosphorylation of multiple proteins involved in ciliogenesis by tau tubulin kinase 2 (2020), Mol. Biol. Cell, 31, 1032-1046 .